MNXR192934: tRNA-uridine aminocarboxypropyltransferase

Reaction: S-methyl-5'-thioadenosine + a 3-[(3S)-3-amino-3-carboxypropyl]-uridine in tRNA = S-adenosyl-L-methionine + tRNA uridine
Not balanced or not checked.
Compounds:
- S-methyl-5'-thioadenosine (MNXM1101977; chebi:17509), C11H15N5O3S, charge 0, SMILES CSC[C@H]1O[C@@H](N2C=NC3=C2N=CN=C3N)[C@H](O)[C@@H]1O
- a 3-[(3S)-3-amino-3-carboxypropyl]-uridine in tRNA (MNXM1134150; metacycM:CPD-8539), C13H17N3O14P2*2, charge -2, SMILES [*]OP(=O)([O-])OC[C@H]1O[C@@H](N2C=CC(=O)N(CC[C@H]([NH3+])C(=O)[O-])C2=O)[C@H](O)[C@@H]1OP(=O)([O-])O[*]
- S-adenosyl-L-methionine (MNXM1363767; chebi:59789), C15H23N6O5S, charge 1, SMILES C[S+](CC[C@H]([NH3+])C(=O)[O-])C[C@H]1O[C@@H](N2C=NC3=C2N=CN=C3N)[C@H](O)[C@@H]1O
- tRNA uridine (MNXM96319; keggC:C00868), C19H29N2O21P3*2, charge 0, SMILES [*][C@@H]1O[C@H](COP(=O)(O)O[C@H]2[C@@H](O)[C@H](N3C=CC(=O)NC3=O)O[C@@H]2COP(=O)(O)O[C@H]2[C@@H](O)[C@H]([*])O[C@@H]2COP(=O)(O)O)[C@@H](O)[C@H]1O
EC numbers: 2.5.1.25 (tRNA-uridine aminocarboxypropyltransferase)

The same reaction in each source database:
- MetaCyc RXN-21179: S-adenosyl-L-methionine + a uridine in tRNA => a 3-[(3S)-3-amino-3-carboxypropyl]-uridine in tRNA + S-methyl-5'-thioadenosine + H+
